A drug

Properties:
- Type: Peptide Monoclonal antibody
- Sequence: (Heavy chain) EVQLVESGGD LVQPGRSLRL SCVASGFTFD DYAMHWVRQA PGKGLEWVSG VSWSGSTVGY ADSVKGRFTV SRDNAQKSLY LQMNSLRAED TALYYCVKDA YKFNYYYYGL DVWGQGTTVT VSSASTKGPS VFPLAPSSKS TSGGTAALGC LVKDYFPEPV TVSWNSGALT SGVHTFPAVL QSSGLYSLSS VVTVPSSSLG TQTYICNVNH KPSNTKVDKK VEPKSCDKTH TCPPCPAPEL LGGPSVFLFP PKPKDTLMIS RTPEVTCVVV DVSHEDPEVK FNWYVDGVEV HNAKTKPREE QYNSTYRVVS VLTVLHQDWL NGKEYKCKVS NKALPAPIEK TISKAKGQPR EPQVYTLPPS RDELTKNQVS LTCLVKGFYP SDIAVEWESN GQPENNYKTT PPVLDSDGSF FLYSKLTVDK SRWQQGNVFS CSVMHEALHN HYTQKSLSLS PG (Light chain) EIVMTQSPAT LSVSPGERAT LSCRASQTIL SNLAWYLQKP GQAPRLLIYG ASTRATGLPA RFSGSGSGTE FTLTISSLQS EDFAVYYCQQ YNNWPLTFGG GTKVEIKRTV AAPSVFIFPP SDEQLKSGTA SVVCLLNNFY PREAKVQWKV DNALQSGNSQ ESVTEQDSKD STYSLSSTLT LSKADYEKHK VYACEVTHQG LSSPVTKSFN RGEC (Disulfide bridge: H22-H96, H150-H206, H226-L214, H232-H'232, H235-H'235, H267-H327, H373-H431, H'22-H'96, H'150^H'206, H'226-L'214, H'267-H'327, H'373-H'431, L23-L88, L134-L194, L'23-L'88, L'134-L'194)

Efficacy:
- Antiviral

Targets:
- RSV F protein

This drug is Suptavumab (USAN/INN).
KEGG drug D10991

Classification:
- Antimicrobials > Antivirals > Entry, fusion or uncoating inhibitor > RSV F protein

Comment:
- Prevention of medically attended lower raspiratory tract disease due to respiratory syncytial virus

Cross-references:
- CAS: 1629615-23-1
- PubChem: 350078337
